Curated chemical-gene interactions, Comparative Toxicogenomics Database
Organism: Homo sapiens

The compound binds to protein:
- CYP1A2 (PMID 32278787)

The compound results in decreased activity of protein:
- CYP1A2 (PMID 15916432)

Interactions in context:
- CES1 protein affects the metabolism of the compound (PMID 12837533)
- CYP1A1 protein results in increased abundance of the compound (PMID 16243959)
- CYP1A2 protein results in increased abundance of the compound (PMID 16243959)
- CYP2B6 protein results in increased abundance of the compound (PMID 16243959)
- CYP2E1 protein results in increased abundance of the compound (PMID 16243959)
- CYP3A4 protein results in increased abundance of the compound (PMID 16243959)
- SULT4A1 protein results in increased metabolism of the compound (PMID 12039030)
- the compound binds to and results in decreased activity of THRB protein (PMID 18584933)
- UGT2B15 protein results in increased metabolism of the compound (PMID 7835232)

Effects on cell and tissue processes:
- the compound affects developmental process involved in reproduction, in Body Regions (PMID 32832841)
- [Tobacco Smoke Pollution results in increased abundance of the compound] which affects DNA methylation on cytosine within a CG sequence, in Blood, Leukocytes (PMID 26756918)
- the compound results in increased gene expression, in Plasma (PMID 26758679)
- the compound results in increased lipid biosynthetic process, in Body Regions (PMID 32832841)
- [Vehicle Emissions results in increased abundance of the compound] which affects micronucleus organization, in Blood, Lymphocytes (PMID 25370840)
- [[Coke results in increased abundance of Air Pollutants, Occupational] which results in increased abundance of the compound] which affects regulation of heart rate, in Heart (PMID 23024753)
- the compound results in decreased respiratory system process, in Lung (PMID 26636906)
- [Tobacco Smoke Pollution results in increased xenobiotic metabolic process] which results in increased abundance of the compound, in Urine (PMID 26756918)

Compound: 2-naphthol (MeSH C028405)
